Reaction: NADH + (R)-(+)-citronellal = (1R,2R,4R)-dihydrocarveol + NAD(+)
Not balanced or not checked.
Compounds:
- NADH (MNXM10; chebi:57945), C21H27N7O14P2, charge -2, SMILES NC(=O)C1=CN([C@@H]2O[C@H](COP(=O)([O-])OP(=O)([O-])OC[C@H]3O[C@@H](N4C=NC5=C4N=CN=C5N)[C@H](O)[C@@H]3O)[C@@H](O)[C@H]2O)C=CC1
- (R)-(+)-citronellal (MNXM5387; chebi:299), C10H18O, charge 0, SMILES CC(C)=CCC[C@@H](C)CC=O
- (1R,2R,4R)-dihydrocarveol (MNXM1108229; chebi:149), C10H18O, charge 0, SMILES C=C(C)[C@@H]1CC[C@@H](C)[C@H](O)C1
- NAD(+) (MNXM8; chebi:57540), C21H26N7O14P2, charge -1, SMILES NC(=O)C1=CC=C[N+]([C@@H]2O[C@H](COP(=O)([O-])OP(=O)([O-])OC[C@H]3O[C@@H](N4C=NC5=C4N=CN=C5N)[C@H](O)[C@@H]3O)[C@@H](O)[C@H]2O)=C1

The same reaction in each source database:
- ModelSEED: NAD + H+ + (1R,2R,4R)-Dihydrocarveol = NADH + (R)-(+)-Citronellal

Names: alcohol dehydrogenase [NAD(P)+]; ALCOHOL-DEHYDROGENASE-NADP+-RXN.c.metaexp.CPD-10027_CPD-12885_NAD_NADH; alcohol dehydrogenase [NAD(P)]; alcohol:NAD(P)+ oxidoreductase; aldehyde reductase (NADPH/NADH); retinal reductase; alcohol dehydrogenase [NAD(P)(+)]
EC numbers: 1.1.1.71 (alcohol dehydrogenase [NAD(P)(+)])
Source identifiers: ModelSEED rxn35765
MetaNetX MNXR181101
